EC 1.14.18.3: methane monooxygenase (particulate)

Reaction catalysed:
- methane + a quinol + O2 = methanol + a quinone + H2O
Comments:
- It is membrane-bound, in contrast to the soluble EC 1.14.13.25.
Class: Oxidoreductases (EC 1.-.-.-) > Acting on paired donors, with incorporation or reduction of molecular oxygen. The oxygen incorporated need not be derived from O2 (EC 1.14.-.-) > With another compound as one donor, and incorporation of one atom of oxygen (EC 1.14.18.-)
Rhea reactions: methane + a quinol + O2 = a quinone + methanol + H2O (RHEA:30355)
Cofactors recorded on its proteins: Cu(2+) (1)

Swiss-Prot proteins (2 in 1 organisms):
- Methylococcus capsulatus (strain ATCC 33009 / NCIMB 11132 / Bath): pmoA1 (Q607G3), pmoB1 (G1UBD1)
